B4GALT7 (Homo sapiens): relations recorded in KEGG
The pairs below are inferred automatically from reactions and complexes. Any citations are for those, not for the pair itself.

B4GALT7 catalyses a step that follows the step catalysed by PLOD3.
B4GALT7 catalyses a step that precedes the step catalysed by AK3; B3GLCT; ENTPD3; ENTPD5; EXTL3; GBGT1; GCNT3; GCNT4; GXYLT1; LFNG; MGAT5B; OGT; PLOD3; PNPT1; POGLUT1; POMGNT1.